Relations of Homo sapiens GRK7 in PhosphoSitePlus, through Pathway Commons

GRK7 controls phosphorylation of OCLN [PMID 27185880].
GRK7 has its phosphorylation controlled by PRKACA [PMID 15946941, 18803695]; PRKCA [PMID 15946941, 18803695].